General representation of the sphingomyelin signaling pathway
Sphingolipids metabolism in the salivary glands of rats with obesity and streptozotocin induced diabetes. Marta Garbowska, et al. J Cell Physiol. 2017 Oct;232(10):2766-2775. PMC5518447, Figure 1

General representation of the sphingomyelin signaling pathway. SPT, serine palmitoyl transferase, SPHK, sphingosine kinase, SMase, sphingomyelinase
